DNA2 Scer binds DNA hairpins and Holliday junctions
GO-CAM causal activity model. Organism: Saccharomyces cerevisiae S288C.

Activities:
1. DNA hairpin binding, enabled by DNA2 [direct assay: PMID 23344960]
2. four-way junction DNA binding, enabled by DNA2 [direct assay: PMID 32638513]
Other statements:
- DNA hairpin binding
- DNA2

Gene products: DNA2